Possible Homo sapiens genes, matched automatically to the figure's text: BAX, PAM, MIR466

Caption: Process of protein synthesis. mRNA is transcribed in the nucleus, transported to the cytoplasm and translated by the ribosome, and then the protein binds to the rough endoplasmic reticulum, folding and processing before entering the Golgi apparatus. The soluble protein is PTMs and then secreted through the secretory pathway. Through cell engineering strategies such as anti-apoptotic engineering, metabolic engineering, cell cycle engineering, and protein PTMs engineering, overexpression of dominant genes, gene knockout, and siRNA interference inhibit unfavorable gene expression, transform mammalian cell lines, and improve cell lines Performance, effectively improve cell viability and increase the production of recombinant protein.
Paper: Factors Affecting the Expression of Recombinant Protein and Improvement Strategies in Chinese Hamster Ovary Cells. Zheng-Mei Li, et al. Front Bioeng Biotechnol. 2022;10:880155. PMC9289362, F1
Pathway figure: Factors Affecting the Expression of Recombinant Protein and Improvement Strategies in Chinese Hamster Ovary Cells
